Signalling family: NPR1 signalling
Organism: Mus musculus
Source: CellChatDB v2

Ligand -> receptor pairs (+ joins subunits):
- Nppa -> Npr1 (secreted signaling; KEGG: mmu04080; PMID 29934640)
- Nppb -> Npr1 (secreted signaling; KEGG: mmu04080; PMID 29934640)

Ligand-side genes: Nppa (Natriuretic peptides A); Nppb (Natriuretic peptides B)
Receptor genes: Npr1 (Atrial natriuretic peptide receptor 1)